Reaction: H(+) (MNXM1) + 3-amino-3-deoxy-D-fructose 6-phosphate (MNXM5511) = Kanosamine 6-phosphate (MNXM5802)
Mass and charge balanced.
Compounds:
- H(+) (MNXM1; mnx:PROTON), H, charge 1, SMILES [H+]
- 3-amino-3-deoxy-D-fructose 6-phosphate (MNXM5511; metacycM:CPD-10226), C6H13NO8P, charge -1, SMILES [NH3+][C@H]1[C@H](O)[C@@H](COP(=O)([O-])[O-])O[C@]1(O)CO
- Kanosamine 6-phosphate (MNXM5802; sabiorkM:14247), C6H14NO8P, charge 0, SMILES N[C@@H]1[C@@H](O)[C@H](O)O[C@H](COP(=O)(O)O)[C@H]1O

The same reaction in each source database:
- KEGG: Kanosamine 6-phosphate <=> Aminofructose 6-phosphate
- MetaCyc: D-kanosamine 6-phosphate => 3-amino-3-deoxy-D-fructose 6-phosphate
- ModelSEED: Kanosamine 6-phosphate = Aminofructose 6-phosphate

Names: R06589
EC numbers: 5.3.1.-
Source identifiers: KEGG R06589, MetaCyc RXN-9582, ModelSEED rxn04442
MetaNetX MNXR110375
